Organism: Laribacter hongkongensis (strain HLHK9)

Member: 7-cyano-7-deazaguanine synthase, gene queC (LHK_01125), UniProt C1D6L0, EC 6.3.4.20
  7-carboxy-7-carbaguanine + NH4(+) + 2 ATP => 7-cyano-7-carbaguanine + 2 AMP + 2 diphosphate + 2 H(+) [RHEA:27982]
  7-carboxy-7-carbaguanine + ATP + H(+) => 7-carboxyadenylyl-7-carbaguanine + diphosphate [RHEA:85175]
  7-carboxyadenylyl-7-carbaguanine + NH4(+) => 7-amido-7-carbaguanine + AMP + 2 H(+) [RHEA:85179]
  7-amido-7-carbaguanine + ATP => 7-iminomethyladenylyl-7-carbaguanine + diphosphate [RHEA:85183]
  7-iminomethyladenylyl-7-carbaguanine => 7-cyano-7-carbaguanine + AMP + H(+) [RHEA:85187]
  Cofactors: Zn(2+)
  Evidence for the pathway: by sequence model

Pathway: 7-cyano-7-deazaguanine biosynthesis (purine metabolism) in Laribacter hongkongensis (strain HLHK9).
